MNXR175235: glutamate-tRNAGln ligase

Reaction: diphosphate (MNXM11) + AMP (MNXM728294) + GLUTAMYL-GLX-TRNAS (MNXM731040) = ATP (MNXM3) + L-glutamate (MNXM741173) + a tRNAGlx (MNXM7849)
Not balanced or not checked.
EC numbers: 6.1.1.24 (glutamate--tRNA(Gln) ligase)

The same reaction in each source database:
- ModelSEED rxn18995 (glutamate-tRNAGln ligase; 6.1.1.24-RXN.c; L-glutamate:tRNAGlx ligase (AMP-forming); nondiscriminating glutamyl-tRNA synthetase): ATP + L-Glutamate + GLX-tRNAs = PPi + AMP + H+ + GLUTAMYL-GLX-TRNAS
